Reaction class: C6a-C8y:O6a+*-*+C8y:C2c+O6a-C8y+O1a; C6a-C8y:O6a+O6a+*+*-*+*+C8y+S4a:C2b-C8x
KEGG reaction class RC01914 (atom-type changes at the reaction centre, the different atoms and the matched atoms)

[Substrate-product pairs]
- 2-Hydroxymuconate / 3-Sulfocatechol

[Reactions]
- 3-Sulfocatechol + Oxygen + H2O <=> 2-Hydroxymuconate + Sulfite (R07795)
